a (2E)-enoyl-[ACP] (cpd43318) in ModelSEED biochemistry

Formed in:
- NAD + a 2,3-saturated acyl-[ACP] <=> NADH + H+ + a (2E)-enoyl-[ACP] (rxn48606)
- a (3R)-hydroxyacyl-[ACP] <=> H2O + a (2E)-enoyl-[ACP] (rxn48808)
- NADP + a 2,3-saturated acyl-[ACP] <=> NADPH + H+ + a (2E)-enoyl-[ACP] (rxn49487)